# (Gal)1 (LAra)1 (LAraf)1
KEGG glycan G03515

## Properties
Mass: 444.4
Composition: (Gal)1 (LAra)1 (LAraf)1

## Cross-references
CCSD
GlyTouCan: G54291TT
JCGGDB: JCGG-STR030743
